# T-box(Arg) regulon

Organism: Clostridium acetobutylicum ATCC 824
Source: RegPrecise 3
Regulator type: RNA regulatory element
Size: 1 genes in 1 operons
Method: comparative genomics reconstruction; positions are relative to the first gene's start codon

Regulated operons:
Operon argS
  Element: AAAAATCTATGAAGT... at -242 (score 88.9)
  argS (CAC1041): Arginyl-tRNA synthetase (EC 6.1.1.19)

Biological process: Amino acid metabolism
Effector: Arg-tRNA
Regulator family: RF00230
Regulog: T-box(Arg) - Clostridiaceae
